RHEA:29983: cytidine(in) + H(+)(in) = cytidine(out) + H(+)(out)

Left side:
- cytidine (inside): CHEBI:17562; formula C9H13N3O5, charge 0; SMILES Nc1ccn([C@@H]2O[C@H](CO)[C@@H](O)[C@H]2O)c(=O)n1
- H(+) [hydron] (inside): CHEBI:15378; formula H, charge 1; SMILES [H+]
Right side:
- cytidine (outside): CHEBI:17562; formula C9H13N3O5, charge 0; SMILES Nc1ccn([C@@H]2O[C@H](CO)[C@@H](O)[C@H]2O)c(=O)n1
- H(+) [hydron] (outside): CHEBI:15378; formula H, charge 1; SMILES [H+]
Reaction SMILES (left to right): NC1=NC(=O)N([C@@H]2O[C@H](CO)[C@@H](O)[C@H]2O)C=C1.[H+]>>NC1=NC(=O)N([C@@H]2O[C@H](CO)[C@@H](O)[C@H]2O)C=C1.[H+]
Status: approved, transport across a membrane, chemically balanced.
Cross-references: EcoCyc TRANS-RXN-108B; MetaCyc TRANS-RXN-108B

Enzymes curated in Swiss-Prot (3 proteins, 2 organisms):
- Escherichia coli (strain K12): nupC, Nucleoside permease NupC (P0AFF2; experimental; PMID:14668133, PMID:374403); nupG, Nucleoside permease NupG (P0AFF4; experimental; PMID:15513740, PMID:374403)
- Escherichia coli O6:H1 (strain CFT073 / ATCC 700928 / UPEC): nupC, Nucleoside permease NupC (P0AFF3; by similarity)

Literature: PMID:14668133, PMID:15513740
